BioModels MODEL2405170001: Masison2024 - Enterocyte Iron Mucosal Block

Annotated as: GO:0160179

Enterocyte Iron Mucosal Block
This is a model of enterocyte iron absorption, consisting of iron uptake (movement of iron from intestinal lumen into cytplasm), and transfer (transport of iron from cytoplasm to blood/plasma). The model was created by Joseph Masison and Pedro Mendes.
Intestinal mucosal block is a cellular phenomenon defined by a transient reduction in iron absorption by intestinal epithelial cells following previous iron exposures. Understanding what controls the mucosal block is central to understanding how intestinal iron absorption contributes to pathological iron states. Three mechanisms implicated in driving mucosal block are the endocytosis of divalent metal transporter 1 (DMT1), sequestration of iron by cytosolic ferritin, and iron regulatory proteins (IRPs) regulation of ferritin expression.
Here, we build a model that reproduces the mucosal block phenomena, based on published experimental data, and use it to quantify the contribution of each mechanism to the block. Model analysis shows ferritin and IRPs regulation have the largest quantitative impact on the mucosal block. Lastly, DMT1 endocytosis is shown to play a role in limiting total enterocyte iron uptake, protecting the cell against oxidative stress, but does not contribute to the decrease in total iron transfer seen in mucosal block.

Compartments: cell (size 1.4e-12) GO:0005737, CL:1000337; apical_mem (size 1.5e-05) GO:0016324; lumen (size 6.67e-10); blood (size 8.57e-10); BLM (size 1.5e-07) GO:0016323

Species
- FT-cage [cell]: symbol FT_cage; initial 2.37519e-09; GO:0070288
- core [cell]: initial 3.68222e-06; CHEBI:192761
- DFP [cell]: initial 1.34477e-10
- LIP [cell]: initial 1.22388e-07; CHEBI:18248; KEGG C00023
- DMT1 [apical_mem]: initial 3.12308e-12; UniProt P49281 SLC11A2
- DMT1_vesicular [apical_mem]: initial 1.87696e-12; UniProt P49281 SLC11A2
- Fe_blood [blood]: initial 4.95846e-09; CHEBI:18248; KEGG C00023
- IRPs_active [cell]: initial 6.88934e-11; GO:0030350; UniProt P21399 ACO1; UniProt P48200 IREB2
- FPN_internalized [BLM]: initial 2.02504e-16; UniProt Q9NP59 SLC40A1
- IRPs_inactive [cell]: initial 7.26435e-12; UniProt P21399 ACO1
- Fe_lumen [lumen]: initial 1.25e-08; KEGG C00023; CHEBI:18248
- body_fe [blood]: initial 0; CHEBI:18248; KEGG C00023
- FPN_active [BLM]: initial 9.97975e-14; UniProt Q9NP59 SLC40A1

Reactions
1. FT core formation: DFP [cell] => 2 core [cell]
   modifier: core [cell]
   rate = c2 * Rate_Law_for_FT_core_formation(k1, DFP, core, k2, k3, n, m, atoms_per_cage_transient)
   with k1 = 0.101564, k2 = 5e-06, k3 = 0.0046458, n = 4, m = 8
2. FT Fe reduction: DFP [cell] => 2 LIP [cell]
   rate = c2 * k1 * DFP
   with k1 = 0.2605
3. FT nucleation: 2 DFP [cell] => 4 core [cell]
   modifiers: FT-cage [cell] (raises the rate), core [cell]
   rate = c2 * Rate_Law_for_nucleation_w__inhibition(k1, DFP, FT_cage, L, rN, ki, n, core)
   with k1 = 5e+07, rN = 50, ki = 0.000461598, n = 4
4. FT degradation: FT-cage [cell] => (nothing)
   rate = c2 * FT_kdeg * FT_cage
5. FT degradation core release: core [cell] => LIP [cell]
   modifiers: FT-cage [cell], core [cell]
   rate = c2 * Rate_Law_for_reaction(FT_kdeg, core, FT_cage)
6. FT expression: (nothing) => FT-cage [cell]
   modifier: IRPs_active [cell] (lowers the rate)
   rate = c2 * Hill__(FT_a, IRPs_active, n, K)
   with n = 1, K = 1.4e-11
   GO:0006412
7. DMT1 endocytosis free: DMT1 [apical_mem] => DMT1_vesicular [apical_mem]
   rate = apical_mem * Rate_Law_for_DMT1_endocytosis_free(k, DMT1)
   with k = 29.4233
   GO:0006897
8. DMT1_i fusion: DMT1_vesicular [apical_mem] => DMT1 [apical_mem]
   modifier: DMT1 [apical_mem]
   rate = apical_mem * k1 * DMT1_vesicular
   with k1 = 48.9989
9. DMT1 endocytosis modified: DMT1 [apical_mem] => DMT1_vesicular [apical_mem]
   modifier: LIP [cell] (raises the rate)
   rate = DMT1_endocytosis_rate(kcat, DMT1, LIP, K, n)
   with kcat = 14.5161, K = 2.80591, n = 1.03128
   GO:0006897
10. FPN iron transport: LIP [cell] => Fe_blood [blood]
   modifier: FPN_active [BLM] (raises the rate)
   rate = BLM * Hill_Function_w__enzyme(kcat, FPN_active, LIP, K, n)
   with kcat = 1.88317, K = 2.31608e-06, n = 1
   GO:1903988
11. IRPs activation: IRPs_inactive [cell] => IRPs_active [cell]
   rate = c2 * k1 * IRPs_inactive
   with k1 = 4.63671e-06
12. IRPs degradation: IRPs_active [cell] => IRPs_inactive [cell]
   modifier: LIP [cell] (raises the rate)
   rate = c2 * function_2(ka, IRPs_active, LIP)
   with ka = 3.99474
13. FT Fe oxidation: 2 LIP [cell] => DFP [cell]
   modifier: FT-cage [cell] (raises the rate)
   rate = c2 * function_4_one(kcat, H, rO, FT_cage, LIP, n, Km)
   with kcat = 591, rO = 2, n = 1.3, Km = 0.00035
14. DMT1 iron transport: Fe_lumen [lumen] => LIP [cell]
   modifier: DMT1 [apical_mem] (raises the rate)
   rate = apical_mem * Hill_Function_w__enzyme(kcat, DMT1, Fe_lumen, K, n)
   with kcat = 6844.7, K = 2.835, n = 1
   GO:0033212, rhea 29579
15. Fe basal uptake: Fe_blood [blood] => LIP [cell]
   rate = k1 * Fe_blood
   with k1 = 2.22055e-16
   GO:0033212
16. paracellular fe transport: Fe_lumen [lumen] <=> Fe_blood [blood]
   rate = k1 * Fe_lumen - k2 * Fe_blood
   with k1 = 3.87951e-22, k2 = 3.1746e-15
17. body sequestration: Fe_blood [blood] => body_fe [blood]
   rate = blood * k1 * Fe_blood
   with k1 = 0.000329
18. FPN-inactivation: FPN_active [BLM] => FPN_internalized [BLM]
   modifier: Fe_blood [blood] (raises the rate)
   rate = Rate_Law_for_1FPN_down(k1, FPN_active, Fe_blood, n, k3)
   with k1 = 1.44264e-06, n = 2.71609, k3 = 1.22073e-05
19. FPN-activation: FPN_internalized [BLM] => FPN_active [BLM]
   rate = k1 * FPN_internalized
   with k1 = 4.37363e-13

Rules and equations
- atoms_per_cage_transient = core * quantity_to_number_factor * c2 / (FT_cage * quantity_to_number_factor * c2)
- L = 24 - H
- uptake = core * quantity_to_number_factor * c2 + 2 * DFP * quantity_to_number_factor * c2 + LIP * quantity_to_number_factor * c2 + Fe_blood * quantity_to_number_factor * blood + body_fe * quantity_to_number_factor * blood
- transfer = Fe_blood * quantity_to_number_factor * blood + body_fe * quantity_to_number_factor * blood
- vuptake = _30min_uptake
- vtransfer = _30min_transfer
- transfer_dif = _30min_transfer + transfer_at_time_test_dose
- uptake_dif = _30min_uptake + uptake_at_time_test_dose

Functions
- Rate_Law_for_nucleation_w__inhibition(k1, S, M, L, rN, ki, n, I) = k1 * S^2 * M * (L + rN) / (24 + rN) * ki^n / (ki^n + I^n)
- Rate_Law_for_reaction(K, S, M) = K * S / M * M
- Hill_Function_w__enzyme(kcat, E, S, K, n) = kcat * E * (S / K)^n / (1 + (S / K)^n)
- Rate_Law_for_DMT1_endocytosis_free(k, S) = k * S
- Hill__(a, I, n, K) = a * (1 - I^n / (K^n + I^n))
- function_4_one(kcat, H, rO, FT, S, n, Km) = kcat * (H + rO) / (24 + rO) * FT * S^n / (Km^n + S^n)
- Rate_Law_for_1FPN_down(k1, S, M, n, k3) = k1 * S * M^n / (k3^n + M^n)
- Rate_Law_for_FT_core_formation(k1, S, M, k2, k3, n, m, x) = k1 * S * M / (k2 + S) * k3^n / (k3^n + M^n) * (4300^m - x^m) / 4300^m
- DMT1_endocytosis_rate(kcat, S, M, K, n) = kcat * S * (M / K)^n / (1 + (M / K)^n)
- function_2(ka, s, m1) = ka * s * m1

Parameters
H = 24; dose_fe (dose-fe) = 1.25e-08; time_delay = 260000; _30min_transfer (30min_transfer) = 0; transfer_at_time_test_dose = 0; iron_t0_transfer (iron_t0-transfer) = 0; uptake_at_time_test_dose = 0; _30min_uptake (30min_uptake) = 0; iron_t0_uptake (iron_t0-uptake) = 0; FT_kdeg (FT-kdeg) = 5.4615e-06; FT_a (FT-a) = 7.68e-14; dose_0 (dose-0) = 1.25e-08
sim_start = 0; quantity_to_number_factor (quantity to number factor) = 6.02214e+23; ModelValue_18 (Initial for sim_start) = 0

Initial assignments
- ModelValue_18 = sim_start

Events
- dose-first: when time > ModelValue_18, set Fe_lumen = dose_0, iron_t0_transfer = Fe_blood * quantity_to_number_factor * blood + body_fe * quantity_to_number_factor * blood, iron_t0_uptake = core * quantity_to_number_factor * c2 + 2 * DFP * quantity_to_number_factor * c2 + LIP * quantity_to_number_factor * c2 + Fe_blood * quantity_to_number_factor * blood + body_fe * quantity_to_number_factor * blood
- dose-test: when time > ModelValue_18 + time_delay, set transfer_at_time_test_dose = transfer, uptake_at_time_test_dose = uptake, Fe_lumen = dose_fe
- measure-uptake-transfer: when time > ModelValue_18 + time_delay + 1800, set _30min_transfer = transfer - transfer_at_time_test_dose, _30min_uptake = uptake - uptake_at_time_test_dose